Molecular signature of pancreatic adenocarcinoma: an insight from genotype to phenotype and challenges for targeted therapy
Molecular signature of pancreatic adenocarcinoma: an insight from genotype to phenotype and challenges for targeted therapy. Ibrahim H Sahin, et al. Expert Opin Ther Targets. ;20(3):341-359. PMC4985526, F1

Activation of diverse pro-survival pathways such as MAPK, PIK3CA-m-TOR and TGF-β in setting of mutant p53 and p16.EMT: Epithelialmesenchymal transition; ERK: Extracellular signal regulated kinase pathway; JNK: Jun N-terminal kinase; PTEN: Phosphotase tensin homolog; PKA: Protein kinase A.

Text mining of the figure suggests these Homo sapiens genes: EGFR, KRAS, TGFBR2, TGFBR1, PI3, PTEN, SMAD4, MTOR, SMAD7
Text mining of the figure suggests these Mus musculus genes: Egfr, Ds, Kras, Tgfbr2, Tgfbr1, Pten, Smad4, Mtor, Smad7
